MNXR199697: reaction in the MetaNetX namespace

Reaction: a [protein]-serine + an L-glutamyl-[tRNAGlu] = a [protein]-3-O-(L-glutamyl)-L-serine + a tRNAglu
Not balanced or not checked.
Compounds:
- a [protein]-serine (MNXM1134691; metacycM:Protein-Serines), C3H5NO2*2, charge 0, SMILES [*]NC(CO)C([*])=O
- an L-glutamyl-[tRNAGlu] (MNXM731033; metacycM:Charged-GLT-tRNAs), C33H41N12O24P3*, charge -3, SMILES [*]OP(=O)([O-])OC[C@H]1O[C@@H](N2C=CC(N)=NC2=O)[C@H](O)[C@@H]1OP(=O)([O-])OC[C@H]1O[C@@H](N2C=CC(N)=NC2=O)[C@H](O)[C@@H]1OP(=O)([O-])OC[C@H]1O[C@@H](N2C=NC3=C(N)N=CN=C32)[C@H](OC(=O)[C@@H]([NH3+])CCC(=O)[O-])[C@@H]1O
- a [protein]-3-O-(L-glutamyl)-L-serine (MNXM1563076; metacycM:Protein-Ser-3-O-Glu), C8H12N2O5*2, charge 0, SMILES [*]NC(COC(=O)[C@@H]([NH3+])CCC(=O)[O-])C([*])=O
- a tRNAglu (MNXM90886; metacycM:GLT-tRNAs), C28H34N11O21P3*, charge -3, SMILES [*]OP(=O)([O-])OC[C@H]1O[C@@H](N2C=CC(N)=NC2=O)[C@H](O)[C@@H]1OP(=O)([O-])OC[C@H]1O[C@@H](N2C=CC(N)=NC2=O)[C@H](O)[C@@H]1OP(=O)([O-])OC[C@H]1O[C@@H](N2C=NC3=C(N)N=CN=C32)[C@H](O)[C@@H]1O

The same reaction in each source database:
- MetaCyc RXN-22988: an L-glutamyl-[tRNAGlu] + a [protein]-serine => a tRNAglu + a [protein]-3-O-(L-glutamyl)-L-serine
